# BBX (BBX high mobility group box domain containing)

Organism: Homo sapiens
Source: CollecTRI
Content: signed transcription factor to target gene interactions collected from curated and text-mined resources

Targets with no sign in the literature, counted as activated by default (2):
- BBX (BBX high mobility group box domain containing): ExTRI; PMID 23624715
- KDM5D (lysine demethylase 5D): ExTRI; PMID 23624715
